Reaction: (7S)-hydroxy-(4Z,8E,10Z,13Z,16Z,19Z)-docosahexaenoate + O2 = (7S,17S)-HHpDHA
Mass and charge balanced.

The same reaction in each source database:
- MetaCyc: 7S-HDoHE + dioxygen => (7S,17S)-HHpDHA

Names: arachidonate 15-lipoxygenase
EC numbers: 1.13.11.33 (arachidonate 15-lipoxygenase)
Source identifiers: MetaCyc RXN-23027
MetaNetX MNXR199720
